# CNOT7 (CCR4-NOT transcription complex subunit 7)

Organism: Homo sapiens
Source: CollecTRI2
Regulator class: transcription cofactor
Content: signed links from curated resources and from text mining of abstracts (ExTRI2); counts in brackets are statements of an increase or a decrease

Activated targets (1):
- TGFB1 (transforming growth factor beta 1): ExTRI2; PMID 32160402

Repressed targets (18):
- MYC (MYC proto-oncogene, bHLH transcription factor): ExTRI2; PMID 37424831
- CTNNB1 (catenin beta 1): ExTRI2; PMID 37424831
- MSMB (microseminoprotein beta): ExTRI2, TRRUST; PMID 15937477, 19605561
- CCND1 (cyclin D1): ExTRI2; PMID 37424831
- CASP3 (caspase 3): ExTRI2 (0 up, 2 down); PMID 33412213, 32160402
- CASP9 (caspase 9): ExTRI2; PMID 33412213
- CXCL8 (C-X-C motif chemokine ligand 8): ExTRI2, GOA (0 up, 4 down); PMID 25038453, 29956766
- LAMP1 (lysosome associated membrane protein 1): ExTRI2; PMID 32160402
- SOCS3 (suppressor of cytokine signaling 3): ExTRI2; PMID 36112698
- MAP1LC3B (microtubule associated protein 1 light chain 3 beta): ExTRI2; PMID 33412213
- ICAM1 (intercellular adhesion molecule 1): ExTRI2, GOA (0 up, 4 down); PMID 25038453, 27358572, 29956766
- CDK6 (cyclin dependent kinase 6): ExTRI2; PMID 33412213
- MYOD1 (myogenic differentiation 1): ExTRI2; PMID 22955276
- MMP2 (matrix metallopeptidase 2): ExTRI2; PMID 26135631
- UCP1 (uncoupling protein 1): ExTRI2 (0 up, 3 down); PMID 26711342
- SNCA (synuclein alpha): ExTRI2; PMID 37989221
- COL11A2 (collagen type XI alpha 2 chain): ExTRI2; PMID 33412213
- PMP22 (peripheral myelin protein 22): ExTRI2, TRRUST; PMID 15937477, 19605561

Targets with no sign in the literature, given a negative sign by the database's default rules (4):
- CNOT8 (CCR4-NOT transcription complex subunit 8): ExTRI2; PMID 35248544
- IFNG (interferon gamma): ExTRI2; PMID 32160402
- IGFBP5 (insulin like growth factor binding protein 5): ExTRI2; PMID 21233283
- RXRB (retinoid X receptor beta): ExTRI2; PMID 15107851
